SOCS1: pathway-derived functional interactions
Reactome functional interaction network. Organism: Homo sapiens.

- SOCS1 acts on [activation] HRAS.
- SOCS1 acts on [catalysis, shared input] RPS27A, UBA52, UBB, UBC, UBE2D1, UBE2D2, UBE2D3.
- SOCS1 inhibits (-) [inhibition, same reaction] STAT5A.
- SOCS1 inhibits (-) [inhibition] BTK, CD14, CD36, FGA, FGB, FGG, HMGB1, IL13RA1, IL4, IL4R, LY96, MYD88, S100A1, S100A8, S100A9, STAT1, STAT3, STAT5B, TIRAP, TLR1, TLR2, TLR4, TLR6.
- SOCS1 inhibits (-) and is acted on by [activation, inhibition, same complex, same reaction, shared input] JAK1, JAK2.
- SOCS1 inhibits (-) and is acted on by [activation, inhibition, same complex, same reaction] IL2RG, JAK3.
- SOCS1 inhibits (-) and is acted on by [activation, inhibition] IL2, IL2RA.
- SOCS1 is acted on by [activation, same complex, same reaction] IL2RB, LCK.
- SOCS1 is acted on by [activation, same complex, shared input] KIT, KITLG.
- SOCS1 is acted on by [expression control] EP300, ZBTB7A.
- SOCS1 is functionally linked, without direction, to [same complex, same reaction, shared input] CSF3, CSF3R, HCK, IFNA1, IFNA10, IFNA14, IFNA16, IFNA17, IFNA2, IFNA21, IFNA4, IFNA5, IFNA6, IFNA7, IFNA8, IFNAR1, IFNAR2, IFNB1, IFNG, IFNGR1, IFNGR2, LYN, STAT2, SYK, TYK2.
- SOCS1 is functionally linked, without direction, to [same complex, shared input] CUL5, ELOB, ELOC, GH1, GH2, GHR, GRB2, IL12A, IL12B, IL12RB1, IL12RB2, RNF7, VAV1.
- SOCS1 is functionally linked, without direction, to [same complex] RBX1.
- SOCS1 is functionally linked, without direction, to [same reaction] CBL, CISH, CRKL, IRS1, PTPN6, SIGIRR.
- SOCS1 is inhibited by (-) [inhibition, same reaction] SOCS3.
- SOCS1 is inhibited by (-) [inhibition] PTPN11.